iCBG21FR (BioModels MODEL2102050001): genome-scale metabolic model of Corynebacterium glutamicum ATCC 13032
Model of Corynebacterium glutamicum ATCC 13032 (Bielefeld)
The bacterium Corynebacterium glutamicum can produce l-glutamic acid under certain growth conditions. l-glutamic acid is used as a flavor enhancer, food supplement, or primary chemical raw material. It, therefore, plays an essential economic role with an annual production of over 2½ million tons. Due to metabolic development, the product range of C. glutamicum has been expanded to include all biogenic amino acids, vitamins, and more. Previously published metabolic models of C. glutamicum have been supplemented with new metabolic data and expanded with data from new systems biology programs to result in this consensus model.

The model has 1539 reactions, 1042 metabolites and 804 genes. Metabolites by compartment: cytosol 680, extracellular space 185, periplasm 177.

Subsystems (reactions, genes):
- Reactions with no subsystem: 667, 241
- G cgb01100: 558, 478
- G cgb01110: 295, 267
- Exchange and demand reactions: 186, 0
- G cgb01120: 168, 167
- G cgb01240: 149, 116
- G cgb01230: 104, 119
- G cgb02010: 78, 85
- G cgb01200: 70, 79
- G cgb00230: 68, 59
- G cgb00620: 55, 43
- G cgb00920: 50, 22
- G cgb00010: 40, 40
- G cgb00240: 38, 29
- G cgb00770: 33, 25
- G cgb00730: 33, 21
- G cgb00270: 33, 27
- G cgb00280: 32, 27
- G cgb00500: 27, 21
- G cgb00340: 26, 22
- G cgb00310: 25, 17
- G cgb00071: 24, 16
- G cgb00520: 24, 29
- G cgb00410: 23, 21
- G cgb00550: 23, 17
- G cgb00380: 22, 15
- G cgb00630: 22, 29
- G cgb02020: 22, 29
- G cgb01210: 22, 25
- G cgb00260: 22, 26
- G cgb00362: 21, 17
- G cgb00330: 21, 15
- G cgb00561: 21, 15
- G cgb00640: 20, 25
- G cgb00250: 19, 28
- G cgb00900: 18, 15
- G cgb01220: 18, 16
- G cgb00400: 18, 21
- G cgb00760: 18, 17
- G cgb00625: 17, 12
- G cgb00020: 17, 21
- G cgb02024: 17, 28
- G cgb01212: 16, 6
- G cgb00053: 16, 11
- G cgb00670: 16, 14
- G cgb00290: 15, 17
- G cgb00790: 15, 13
- G cgb00650: 14, 16
- G cgb00680: 14, 21
- G cgb00300: 14, 19
- G cgb00564: 14, 9
- G cgb00051: 14, 17
- G cgb00860: 14, 15
- G cgb00910: 14, 15
- G cgb00220: 13, 25
- G cgb00541: 13, 17
- G cgb00061: 13, 5
- G cgb00030: 13, 16
- G cgb00450: 12, 14
- G cgb00364: 12, 9
- G cgb02060: 10, 5
- G cgb00361: 10, 5
- G cgb00623: 10, 5
- G cgb00350: 10, 10
- G cgb00130: 10, 9
- G cgb00521: 10, 14
- G cgb00052: 9, 10
- G cgb00190: 8, 19
- G cgb04122: 8, 8
- G cgb00750: 8, 7
- G cgb00562: 8, 12
- G cgb00430: 7, 11
- G cgb00040: 7, 9
- G cgb00261: 7, 10
- G cgb00627: 7, 1
- G cgb03018: 7, 9
- G cgb00740: 7, 6
- G cgb00480: 6, 8
- G cgb00660: 5, 8
- G cgb01502: 5, 5
- G cgb00471: 5, 6
- G cgb00072: 4, 3
- G cgb01501: 4, 7
- G cgb00360: 4, 4
- G cgb00523: 4, 4
- G cgb00780: 3, 1
- G cgb00997: 3, 2
- G cgb00401: 3, 3
- G cgb00785: 3, 3
- G cgb03420: 3, 7
- G cgb00473: 2, 2
- G cgb00626: 2, 3
- G cgb00460: 2, 2
- G cgb00622: 2, 4
- G cgb03010: 2, 2
- G cgb00525: 2, 3
- G cgb00332: 2, 1
- G cgb03030: 2, 5
- G cgb00970: 1, 1
- G cgb00590: 1, 1
- G cgb03410: 1, 2
- G cgb03430: 1, 2
- G cgb03060: 1, 2
- G cgb03070: 1, 2

Biomass reaction Growth: 0.139553 UTP + 0.000215957 Thiamine diphosphate + 0.148832 L-Methionine + 0.0550478 L-Tryptophan + 0.436303 L-Leucine + 0.254849 L-Glutamine + 0.000215957 10-Formyltetrahydrofolate + 0.59329 Glycine + 0.000215957 S-Adenosyl-L-methionine + 0.0917461 L-Histidine + 0.179414 L-Phenylalanine + 52.4155 ATP + 0.233442 L-Aspartate + 0.000215957 Pyridoxal 5'-phosphate + 0.0968419 Undecaprenyl-diphospho-N-acetylmuramoyl-(N-acetylglucosamine)-L-ala-D-glu-meso-2,6-diaminopimeloyl-D-ala-D-ala + 0.133541 L-Tyrosine + 0.129292 CTP + 9.68419e-05 Menaquinol 8 + 0.0886878 L-Cysteine + 0.286451 L-Arginine + 0.497466 L-Alanine + 0.214074 L-Proline + 0.332324 L-Lysine + 0.000215957 5,6,7,8-Tetrahydrofolate + 0.281354 L-Isoleucine + 0.208977 L-Serine + 0.000215957 Flavin adenine dinucleotide oxidized + 0.409798 L-Valine + 0.233442 L-Asparagine + 0.245675 L-Threonine + 0.000215957 Riboflavin + 0.000215957 5,10-Methylenetetrahydrofolate + 0.208303 GTP + 47.0666 H2O + 0.0114583 DATP + 0.0117989 DTTP + 0.0144799 DCTP + 0.0127141 DGTP + 0.00328179 Nicotinamide adenine dinucleotide + 0.0032768 Nicotinamide adenine dinucleotide - reduced + 0.00284729 Coenzyme A + 0.00293621 Nicotinamide adenine dinucleotide phosphate + 0.00293222 Nicotinamide adenine dinucleotide phosphate - reduced + 0.00629745 AMP + 0.0148775 L-Glutamate + 0.024972 Pyruvate + 0.120515 Ammonium + 2.15679 H+ + 0.09456 Sodium + 0.0613182 Chloride + 0.0389276 Fe2+ + 0.0226302 Sulfate + 0.0556012 Potassium + 0.0342101 Cu2+ + 0.0542421 Calcium + 0.089443 Magnesium + 0.0395703 Mn2+ + 0.0370385 Nickel + 0.0332357 Zinc + 0.0389276 Fe3+ => 52.242 Phosphate + 52.2462 ADP + 0.749462 Diphosphate